Pathway: peptidoglycan biosynthesis
Organism: Acinetobacter baumannii (strain AB0057)

Class: Cell wall biogenesis

Member: D-alanine--D-alanine ligase, gene ddl (AB57_3785), UniProt B7ICE3, EC 6.3.2.4
  2 D-alanine + ATP = D-alanyl-D-alanine + ADP + phosphate + H(+) [RHEA:11224]
  Cofactors: Mg(2+), Mn(2+)
  Location: Cytoplasm
  Evidence for the pathway: by sequence model
Member: Phospho-N-acetylmuramoyl-pentapeptide-transferase, gene mraY (AB57_3652), UniProt B7IAW6, EC 2.7.8.13
  UDP-N-acetyl-alpha-D-muramoyl-L-alanyl-gamma-D-glutamyl-meso-2,6-diaminopimeloyl-D-alanyl-D-alanine + di-trans,octa-cis-undecaprenyl phosphate = di-trans,octa-cis-undecaprenyl diphospho-N-acetyl-alpha-D-muramoyl-L-alanyl-D-glutamyl-meso-2,6-diaminopimeloyl-D-alanyl-D-alanine + UMP [RHEA:28386]
  Cofactors: Mg(2+)
  Location: Cell inner membrane; Multi-pass membrane protein
  Function: Catalyzes the initial step of the lipid cycle reactions in the biosynthesis of the cell wall peptidoglycan: transfers peptidoglycan precursor phospho-MurNAc-pentapeptide from UDP-MurNAc-pentapeptide onto the lipid carrier undecaprenyl phosphate, yielding undecaprenyl-pyrophosphoryl-MurNAc-pentapeptide, known as lipid I.
  Evidence for the pathway: by sequence model
Member: Biosynthetic peptidoglycan transglycosylase, gene mtgA (AB57_1068), UniProt B7I8R1, EC 2.4.99.28
  [GlcNAc-(1->4)-Mur2Ac(oyl-L-Ala-gamma-D-Glu-L-Lys-D-Ala-D-Ala)](n)-di-trans,octa-cis-undecaprenyl diphosphate + beta-D-GlcNAc-(1->4)-Mur2Ac(oyl-L-Ala-gamma-D-Glu-L-Lys-D-Ala-D-Ala)-di-trans,octa-cis-undecaprenyl diphosphate = [GlcNAc-(1->4)-Mur2Ac(oyl-L-Ala-gamma-D-Glu-L-Lys-D-Ala-D-Ala)](n+1)-di-trans,octa-cis-undecaprenyl diphosphate + di-trans,octa-cis-undecaprenyl diphosphate + H(+) [RHEA:23708]
  Location: Cell inner membrane; Single-pass membrane protein
  Evidence for the pathway: by sequence model
Member: UDP-N-acetylmuramate--L-alanine ligase, gene murC (AB57_3786), UniProt B7ICE4, EC 6.3.2.8
  UDP-N-acetyl-alpha-D-muramate + L-alanine + ATP = UDP-N-acetyl-alpha-D-muramoyl-L-alanine + ADP + phosphate + H(+) [RHEA:23372]
  Location: Cytoplasm
  Evidence for the pathway: by sequence model
Member: UDP-N-acetylmuramoylalanine--D-glutamate ligase, gene murD (AB57_0334), UniProt B7I325, EC 6.3.2.9
  UDP-N-acetyl-alpha-D-muramoyl-L-alanine + D-glutamate + ATP = UDP-N-acetyl-alpha-D-muramoyl-L-alanyl-D-glutamate + ADP + phosphate + H(+) [RHEA:16429]
  Location: Cytoplasm
  Function: Cell wall formation. Catalyzes the addition of glutamate to the nucleotide precursor UDP-N-acetylmuramoyl-L-alanine (UMA).
  Evidence for the pathway: by sequence model
Member: UDP-N-acetylglucosamine--N-acetylmuramyl-(pentapeptide) pyrophosphoryl-undecaprenol N-acetylglucosamine transferase, gene murG (AB57_3787), UniProt B7ICE5, EC 2.4.1.227
  di-trans,octa-cis-undecaprenyl diphospho-N-acetyl-alpha-D-muramoyl-L-alanyl-D-glutamyl-meso-2,6-diaminopimeloyl-D-alanyl-D-alanine + UDP-N-acetyl-alpha-D-glucosamine = di-trans,octa-cis-undecaprenyl diphospho-[N-acetyl-alpha-D-glucosaminyl-(1->4)]-N-acetyl-alpha-D-muramoyl-L-alanyl-D-glutamyl-meso-2,6-diaminopimeloyl-D-alanyl-D-alanine + UDP + H(+) [RHEA:31227]
  Location: Cell inner membrane; Peripheral membrane protein; Cytoplasmic side
  Function: Cell wall formation. Catalyzes the transfer of a GlcNAc subunit on undecaprenyl-pyrophosphoryl-MurNAc-pentapeptide (lipid intermediate I) to form undecaprenyl-pyrophosphoryl-MurNAc-(pentapeptide)GlcNAc (lipid intermediate II).
  Evidence for the pathway: by sequence model
